Pathway figure: Autophagy degrades and recycles cellular components
Paper: Basic Biology of Skeletal Aging: Role of Stress Response Pathways. Maria Almeida, et al. J Gerontol A Biol Sci Med Sci. 2013 Oct;68(10):1197-1208. PMC3779633, Figure 2

Caption: Autophagy degrades and recycles cellular components. Autophagy is an intracellular recycling pathway in which cellular components, including protein aggregates and organelles such as mitochondria, are targeted to the lysosome for degradation. Cellular components targeted for degradation are engulfed by a double-membrane structure known an autophagosome. Autophagosome formation depends on series of ubiquitin-like conjugation reactions. In this process, Atg7, which is an E1-like enzyme, activates a ubiquitin-like protein known as LC3. LC3 then becomes conjugated to phosphatidyl ethanolamine (PE) and thereby promotes autophagosome production. Importantly, Atg7 is essential for autophagy and conditional deletion of this gene can be used to examine the importance of autophagy in specific cell types.
